Reaction: D-Alanine <-> D-Alanine (SABIO-RK)

Mus musculus: enzyme, Slc36a2 (Q8BHK3). Source: Functional characterization of two novel mammalian electrogenic proton-dependent amino acid cotransporters (PMID 11959859).
  D-Alanine => D-Alanine; rate law Michaelis-Menten; recombinant; pH 6.5; Km(D-Alanine) 0.0065 ± 0.0011 M
Mus musculus: enzyme, Slc36a1 (Q8K4D3). Source: Functional characterization of two novel mammalian electrogenic proton-dependent amino acid cotransporters (PMID 11959859).
  D-Alanine => D-Alanine; rate law Michaelis-Menten; recombinant; pH 6.5; Km(D-Alanine) 0.0063 ± 0.0007 M